Cyclosporine (part 5 of 7)
Homo sapiens, Comparative Toxicogenomics Database, MeSH D016572

- Cyclosporine results in increased expression of and results in increased secretion of HSPA8 protein (PMID 26259607)
- [Cyclosporine co-treated with Cholic Acids] affects the expression of HSPA9 mRNA (PMID 27344345)
- [Cyclosporine co-treated with Glycochenodeoxycholic Acid co-treated with Deoxycholic Acid co-treated with Chenodeoxycholic Acid co-treated with Glycodeoxycholic Acid co-treated with Glycocholic Acid] results in increased expression of HSPB8 mRNA (PMID 32152650)
- [[PDGFB protein binds to PDGFB protein] which co-treated with Cyclosporine] results in decreased expression of HYAL2 mRNA (PMID 38729283)
- [Cyclosporine co-treated with Cholic Acids] affects the expression of IDI1 mRNA (PMID 27344345)
- [Glycochenodeoxycholic Acid co-treated with Deoxycholic Acid co-treated with Chenodeoxycholic Acid co-treated with Glycodeoxycholic Acid co-treated with Glycocholic Acid co-treated with Cyclosporine] results in increased expression of IER3 mRNA (PMID 33819548)
- [Glycochenodeoxycholic Acid co-treated with Deoxycholic Acid co-treated with Chenodeoxycholic Acid co-treated with Glycodeoxycholic Acid co-treated with Glycocholic Acid co-treated with Cyclosporine] results in increased expression of IFI16 mRNA (PMID 33819548)
- [Glycochenodeoxycholic Acid co-treated with Deoxycholic Acid co-treated with Chenodeoxycholic Acid co-treated with Glycodeoxycholic Acid co-treated with Glycocholic Acid co-treated with Cyclosporine] results in increased expression of IFI27 mRNA (PMID 33819548)
- [Cyclosporine co-treated with Ionomycin co-treated with Tetradecanoylphorbol Acetate] results in decreased expression of IFNG mRNA (PMID 29594315)
- Cyclosporine inhibits the reaction [enterotoxin A, Staphylococcal results in increased expression of IFNG protein] (PMID 1371491)
- Cyclosporine inhibits the reaction [nickel sulfate results in increased secretion of IFNG protein] (PMID 15663561)
- Cyclosporine inhibits the reaction [[Tetradecanoylphorbol Acetate co-treated with Calcimycin] results in increased expression of IFNG protein] (PMID 1371491)
- Cyclosporine inhibits the reaction [[Tetradecanoylphorbol Acetate co-treated with Ionomycin] results in increased expression of IFNG mRNA] (PMID 17475810)
- Cyclosporine inhibits the reaction [Tetradecanoylphorbol Acetate results in increased expression of IFNG mRNA] (PMID 24603311)
- [Glycochenodeoxycholic Acid co-treated with Deoxycholic Acid co-treated with Chenodeoxycholic Acid co-treated with Glycodeoxycholic Acid co-treated with Glycocholic Acid co-treated with Cyclosporine] results in increased expression of IGFBP1 mRNA (PMID 33819548)
- Cyclosporine inhibits the reaction [cobaltous chloride results in increased secretion of IGFBP3 protein] (PMID 16682453)
- Cyclosporine inhibits the reaction [lipopolysaccharide, E coli O55-B5 results in increased secretion of IL12B protein] (PMID 36416909)
- [Cyclosporine co-treated with Cholic Acids] affects the expression of IL1B mRNA (PMID 27344345)
- [Cyclosporine co-treated with Ionomycin co-treated with Tetradecanoylphorbol Acetate] results in decreased expression of IL2 mRNA (PMID 29594315)
- Cyclosporine inhibits the reaction [enterotoxin A, Staphylococcal results in increased expression of IL2 protein] (PMID 1371491)
- Cyclosporine inhibits the reaction [[Tetradecanoylphorbol Acetate co-treated with Calcimycin] results in increased expression of IL2 protein] (PMID 1371491)
- Cyclosporine inhibits the reaction [Tetradecanoylphorbol Acetate results in increased expression of IL2 mRNA] (PMID 24603311)
- Cyclosporine inhibits the reaction [Ionomycin results in increased secretion of IL2RA protein] (PMID 8586487)
- Cyclosporine inhibits the reaction [[Tetradecanoylphorbol Acetate co-treated with Calcimycin] results in increased expression of IL4 protein] (PMID 1371491)
- Cyclosporine inhibits the reaction [nickel sulfate results in increased secretion of IL5 protein] (PMID 15663561)
- Cyclosporine inhibits the reaction [[Tetradecanoylphorbol Acetate co-treated with Calcimycin] results in increased expression of IL5 protein] (PMID 1371491)
- Cyclosporine inhibits the reaction [[Tetradecanoylphorbol Acetate co-treated with Ionomycin] results in increased expression of IL5 mRNA] (PMID 17475810)
- Cyclosporine inhibits the reaction [Palmitic Acid results in increased expression of IL6 protein] (PMID 40023272)
- [Glycochenodeoxycholic Acid co-treated with Deoxycholic Acid co-treated with Chenodeoxycholic Acid co-treated with Glycodeoxycholic Acid co-treated with Glycocholic Acid co-treated with Cyclosporine] results in increased expression of IL6 mRNA (PMID 33819548)
- [Cyclosporine co-treated with Cholic Acids] affects the expression of INSIG1 mRNA (PMID 27344345)
- [Cyclosporine co-treated with Cholic Acids] affects the expression of ITIH4 mRNA (PMID 27344345)
- [Cyclosporine co-treated with Cholic Acids] affects the expression of JUN mRNA (PMID 27344345)
- [Cyclosporine co-treated with Glycochenodeoxycholic Acid co-treated with Deoxycholic Acid co-treated with Chenodeoxycholic Acid co-treated with Glycodeoxycholic Acid co-treated with Glycocholic Acid] results in increased expression of JUN mRNA (PMID 32152650)
- [Cyclosporine co-treated with Glycochenodeoxycholic Acid co-treated with Deoxycholic Acid co-treated with Chenodeoxycholic Acid co-treated with Glycodeoxycholic Acid co-treated with Glycocholic Acid] results in increased expression of JUND mRNA (PMID 32152650)
- [Cyclosporine co-treated with Cholic Acids] affects the expression of KLF4 mRNA (PMID 27344345)
- [Glycochenodeoxycholic Acid co-treated with Deoxycholic Acid co-treated with Chenodeoxycholic Acid co-treated with Glycodeoxycholic Acid co-treated with Glycocholic Acid co-treated with Cyclosporine] results in increased expression of KYNU mRNA (PMID 33819548)
- [Glycochenodeoxycholic Acid co-treated with Deoxycholic Acid co-treated with Chenodeoxycholic Acid co-treated with Glycodeoxycholic Acid co-treated with Glycocholic Acid co-treated with Cyclosporine] results in decreased expression of LBP mRNA (PMID 33819548)
- Cyclosporine inhibits the reaction [[Cholesterol, LDL binds to LDLR protein] which results in increased degradation of Cholesterol, LDL] (PMID 10395027)
- Flufenamic Acid inhibits the reaction [Cyclosporine inhibits the reaction [[Cholesterol, LDL binds to LDLR protein] which results in increased degradation of Cholesterol, LDL]] (PMID 10395027)
- [Glycochenodeoxycholic Acid co-treated with Deoxycholic Acid co-treated with Chenodeoxycholic Acid co-treated with Glycodeoxycholic Acid co-treated with Glycocholic Acid co-treated with Cyclosporine] results in increased expression of LDLR mRNA (PMID 33819548)
- Cyclosporine inhibits the reaction [Palmitic Acid results in increased expression of LGALS3 protein] (PMID 40023272)
- [Glycochenodeoxycholic Acid co-treated with Deoxycholic Acid co-treated with Chenodeoxycholic Acid co-treated with Glycodeoxycholic Acid co-treated with Glycocholic Acid co-treated with Cyclosporine] results in decreased expression of LIPC mRNA (PMID 33819548)
- [Cyclosporine co-treated with Palmitic Acid] results in increased expression of LONP1 protein (PMID 40023272)
- [Cyclosporine co-treated with Cholic Acids] affects the expression of LSS mRNA (PMID 27344345)
- Cyclosporine inhibits the reaction [enterotoxin A, Staphylococcal results in increased expression of LTA protein] (PMID 1371491)
- [Glycochenodeoxycholic Acid co-treated with Deoxycholic Acid co-treated with Chenodeoxycholic Acid co-treated with Glycodeoxycholic Acid co-treated with Glycocholic Acid co-treated with Cyclosporine] results in increased expression of LY96 mRNA (PMID 33819548)
- [Cyclosporine co-treated with Glycochenodeoxycholic Acid co-treated with Deoxycholic Acid co-treated with Chenodeoxycholic Acid co-treated with Glycodeoxycholic Acid co-treated with Glycocholic Acid] results in decreased expression of MAF mRNA (PMID 32152650)
- [Cyclosporine co-treated with Cholic Acids] affects the expression of MAFF mRNA (PMID 27344345)
- [Cyclosporine co-treated with Glycochenodeoxycholic Acid co-treated with Deoxycholic Acid co-treated with Chenodeoxycholic Acid co-treated with Glycodeoxycholic Acid co-treated with Glycocholic Acid] results in increased expression of MAFF mRNA (PMID 32152650)
- [Cyclosporine co-treated with Glycochenodeoxycholic Acid co-treated with Deoxycholic Acid co-treated with Chenodeoxycholic Acid co-treated with Glycodeoxycholic Acid co-treated with Glycocholic Acid] results in increased expression of MAFG mRNA (PMID 32152650)
- [Cyclosporine co-treated with Glycochenodeoxycholic Acid co-treated with Deoxycholic Acid co-treated with Chenodeoxycholic Acid co-treated with Glycodeoxycholic Acid co-treated with Glycocholic Acid] results in increased expression of MAFK mRNA (PMID 32152650)
- Cyclosporine inhibits the reaction [Palmitic Acid results in increased lipidation of MAP1LC3A protein] (PMID 40023272)
- [Cyclosporine co-treated with Glycochenodeoxycholic Acid co-treated with Deoxycholic Acid co-treated with Chenodeoxycholic Acid co-treated with Glycodeoxycholic Acid co-treated with Glycocholic Acid] results in increased expression of MAP1LC3B mRNA (PMID 32152650)
- [Cyclosporine co-treated with Glycochenodeoxycholic Acid co-treated with Deoxycholic Acid co-treated with Chenodeoxycholic Acid co-treated with Glycodeoxycholic Acid co-treated with Glycocholic Acid] results in increased expression of MAP2K1 mRNA (PMID 32152650)
- [Cyclosporine co-treated with Glycochenodeoxycholic Acid co-treated with Deoxycholic Acid co-treated with Chenodeoxycholic Acid co-treated with Glycodeoxycholic Acid co-treated with Glycocholic Acid] results in increased expression of MAP2K2 mRNA (PMID 32152650)
- [Cyclosporine co-treated with Glycochenodeoxycholic Acid co-treated with Deoxycholic Acid co-treated with Chenodeoxycholic Acid co-treated with Glycodeoxycholic Acid co-treated with Glycocholic Acid] results in decreased expression of MAP2K6 mRNA (PMID 32152650)
- U 0126 inhibits the reaction [Cyclosporine results in increased phosphorylation of MAPK1 protein] (PMID 22147139)
- [U 0126 results in decreased phosphorylation of and results in decreased activity of [MAPK1 protein co-treated with MAPK3 protein]] inhibits the reaction [Cyclosporine results in increased abundance of Reactive Oxygen Species] (PMID 22147139)
- [U 0126 results in decreased phosphorylation of and results in decreased activity of [MAPK1 protein co-treated with MAPK3 protein]] which results in decreased susceptibility to Cyclosporine (PMID 22147139)
- U 0126 inhibits the reaction [Cyclosporine results in increased phosphorylation of MAPK3 protein] (PMID 22147139)
- [Cyclosporine co-treated with Glycochenodeoxycholic Acid co-treated with Deoxycholic Acid co-treated with Chenodeoxycholic Acid co-treated with Glycodeoxycholic Acid co-treated with Glycocholic Acid] results in increased expression of MAPK9 mRNA (PMID 32152650)
- [Cyclosporine co-treated with Glycochenodeoxycholic Acid co-treated with Deoxycholic Acid co-treated with Chenodeoxycholic Acid co-treated with Glycodeoxycholic Acid co-treated with Glycocholic Acid] results in increased expression of MAPKAPK3 mRNA (PMID 32152650)
- [Cyclosporine co-treated with Cholic Acids] affects the expression of MBL2 mRNA (PMID 27344345)
- [Cyclosporine co-treated with Glycochenodeoxycholic Acid co-treated with Deoxycholic Acid co-treated with Chenodeoxycholic Acid co-treated with Glycodeoxycholic Acid co-treated with Glycocholic Acid] results in decreased expression of MGST2 mRNA (PMID 32152650)
- [Glycochenodeoxycholic Acid co-treated with Deoxycholic Acid co-treated with Chenodeoxycholic Acid co-treated with Glycodeoxycholic Acid co-treated with Glycocholic Acid co-treated with Cyclosporine] results in decreased expression of MGST2 mRNA (PMID 33819548)
- [Cyclosporine co-treated with Glycochenodeoxycholic Acid co-treated with Deoxycholic Acid co-treated with Chenodeoxycholic Acid co-treated with Glycodeoxycholic Acid co-treated with Glycocholic Acid] results in increased expression of MLKL mRNA (PMID 32152650)
- [Glycochenodeoxycholic Acid co-treated with Deoxycholic Acid co-treated with Chenodeoxycholic Acid co-treated with Glycodeoxycholic Acid co-treated with Glycocholic Acid co-treated with Cyclosporine] results in increased expression of MLKL mRNA (PMID 33819548)
- [Glycochenodeoxycholic Acid co-treated with Deoxycholic Acid co-treated with Chenodeoxycholic Acid co-treated with Glycodeoxycholic Acid co-treated with Glycocholic Acid co-treated with Cyclosporine] results in decreased expression of MMUT mRNA (PMID 33819548)
- [Cyclosporine co-treated with Cholic Acids] affects the expression of MSMO1 mRNA (PMID 27344345)
- [Glycochenodeoxycholic Acid co-treated with Deoxycholic Acid co-treated with Chenodeoxycholic Acid co-treated with Glycodeoxycholic Acid co-treated with Glycocholic Acid co-treated with Cyclosporine] results in decreased expression of MTTP mRNA (PMID 33819548)
- Cyclosporine inhibits the reaction [oleandrin results in increased activity of NFAT protein] (PMID 24172227)
- Cyclosporine affects the localization of and results in decreased activity of NFATC1 protein (PMID 24244623)
- [Cyclosporine co-treated with NGF protein] affects the localization of NFATC1 protein (PMID 24244623)
- Cyclosporine inhibits the reaction [Oxygen deficiency affects the localization of NFATC1 protein] (PMID 19028555)
- Cyclosporine inhibits the reaction [Tetrachlorodibenzodioxin affects the localization of NFATC1 protein] (PMID 19028555)
- [Tetradecanoylphorbol Acetate co-treated with Calcimycin] inhibits the reaction [Cyclosporine results in decreased expression of NFATC1 protein] (PMID 24244623)
- Cyclosporine inhibits the reaction [Calcimycin results in increased activity of NFATC2 protein] (PMID 12789233)
- Cyclosporine inhibits the reaction [20-hydroxy-5,8,11,14-eicosatetraenoic acid results in increased localization of NFATC4 protein] (PMID 16055480)
- Cyclosporine inhibits the reaction [Phenylephrine results in increased localization of NFATC4 protein] (PMID 16055480)
- [Glycochenodeoxycholic Acid co-treated with Deoxycholic Acid co-treated with Chenodeoxycholic Acid co-treated with Glycodeoxycholic Acid co-treated with Glycocholic Acid co-treated with Cyclosporine] results in increased expression of NFXL1 mRNA (PMID 33819548)
- [Cyclosporine co-treated with NGF protein] affects the localization of SP1 protein (PMID 24244623)
- [Cyclosporine co-treated with NGF protein] results in decreased expression of NTRK1 mRNA (PMID 24244623)
- [Cyclosporine co-treated with NGF protein] results in increased expression of NGFR mRNA (PMID 24244623)
- [Cyclosporine co-treated with NGF protein] results in increased expression of TP53 mRNA (PMID 24244623)
- [Tetradecanoylphorbol Acetate co-treated with Calcimycin] inhibits the reaction [Cyclosporine results in increased expression of NGF protein] (PMID 24244623)
- Cycloheximide inhibits the reaction [Cyclosporine results in increased expression of NOS2 protein] (PMID 10760090)
- Cyclosporine inhibits the reaction [[Lipopolysaccharides results in increased expression of NOS2 protein] which results in increased chemical synthesis of Nitric Oxide] (PMID 12144947)
- [Cyclosporine co-treated with Glycochenodeoxycholic Acid co-treated with Deoxycholic Acid co-treated with Chenodeoxycholic Acid co-treated with Glycodeoxycholic Acid co-treated with Glycocholic Acid] results in decreased expression of NQO1 mRNA (PMID 32152650)
- [Cyclosporine co-treated with Glycochenodeoxycholic Acid co-treated with Deoxycholic Acid co-treated with Chenodeoxycholic Acid co-treated with Glycodeoxycholic Acid co-treated with Glycocholic Acid] results in increased expression of NQO2 mRNA (PMID 32152650)
- [Cyclosporine co-treated with Cholic Acids] affects the expression of NR0B2 mRNA (PMID 27344345)
- [Glycochenodeoxycholic Acid co-treated with Deoxycholic Acid co-treated with Chenodeoxycholic Acid co-treated with Glycodeoxycholic Acid co-treated with Glycocholic Acid co-treated with Cyclosporine] results in increased expression of NR1H2 mRNA (PMID 33819548)
- [Glycochenodeoxycholic Acid co-treated with Deoxycholic Acid co-treated with Chenodeoxycholic Acid co-treated with Glycodeoxycholic Acid co-treated with Glycocholic Acid co-treated with Cyclosporine] results in decreased expression of NR1H3 mRNA (PMID 33819548)
- [Cyclosporine co-treated with Glycochenodeoxycholic Acid co-treated with Deoxycholic Acid co-treated with Chenodeoxycholic Acid co-treated with Glycodeoxycholic Acid co-treated with Glycocholic Acid] results in decreased expression of NR1H4 mRNA (PMID 32152650)
- [Cyclosporine co-treated with Glycochenodeoxycholic Acid co-treated with Deoxycholic Acid co-treated with Chenodeoxycholic Acid co-treated with Glycodeoxycholic Acid co-treated with Glycocholic Acid] results in decreased expression of NR1I2 mRNA (PMID 32152650)
- [Cyclosporine co-treated with Cholic Acids] affects the expression of NR1I3 mRNA (PMID 27344345)
- [Cyclosporine co-treated with Glycochenodeoxycholic Acid co-treated with Deoxycholic Acid co-treated with Chenodeoxycholic Acid co-treated with Glycodeoxycholic Acid co-treated with Glycocholic Acid] results in decreased expression of NR1I3 mRNA (PMID 32152650)
- Cyclosporine inhibits the reaction [cadmium acetate results in increased expression of NR4A1 protein] (PMID 15016657)
- [Cyclosporine co-treated with Cholic Acids] affects the expression of NSDHL mRNA (PMID 27344345)
- [Glycochenodeoxycholic Acid co-treated with Deoxycholic Acid co-treated with Chenodeoxycholic Acid co-treated with Glycodeoxycholic Acid co-treated with Glycocholic Acid co-treated with Cyclosporine] results in decreased expression of PAH mRNA (PMID 33819548)
- salubrinal inhibits the reaction [Cyclosporine results in increased cleavage of PARP1 protein] (PMID 22155090)
- PFKM protein mutant form results in increased susceptibility to [Cyclosporine co-treated with Amiodarone] (PMID 30792690)
- [Cyclosporine co-treated with Glycochenodeoxycholic Acid co-treated with Deoxycholic Acid co-treated with Chenodeoxycholic Acid co-treated with Glycodeoxycholic Acid co-treated with Glycocholic Acid] results in decreased expression of PIK3C2B mRNA (PMID 32152650)
- [Cyclosporine co-treated with Glycochenodeoxycholic Acid co-treated with Deoxycholic Acid co-treated with Chenodeoxycholic Acid co-treated with Glycodeoxycholic Acid co-treated with Glycocholic Acid] results in decreased expression of PIK3C2G mRNA (PMID 32152650)
- [Cyclosporine co-treated with Glycochenodeoxycholic Acid co-treated with Deoxycholic Acid co-treated with Chenodeoxycholic Acid co-treated with Glycodeoxycholic Acid co-treated with Glycocholic Acid] results in decreased expression of PIK3C3 mRNA (PMID 32152650)
- [Cyclosporine co-treated with Glycochenodeoxycholic Acid co-treated with Deoxycholic Acid co-treated with Chenodeoxycholic Acid co-treated with Glycodeoxycholic Acid co-treated with Glycocholic Acid] results in decreased expression of PIK3R1 mRNA (PMID 32152650)
- Cyclosporine inhibits the reaction [Arsenic Trioxide results in increased expression of PINK1 protein] (PMID 27318970)
- Cyclosporine inhibits the reaction [quinone results in increased expression of PINK1 mRNA] (PMID 29567065)
- Cyclosporine inhibits the reaction [quinone results in increased expression of PINK1 protein] (PMID 29567065)
- Palmitic Acid inhibits the reaction [Cyclosporine results in decreased expression of PINK1 protein] (PMID 40023272)
- Cyclosporine results in increased expression of and results in increased secretion of PKM protein (PMID 24980261)
- [Glycochenodeoxycholic Acid co-treated with Deoxycholic Acid co-treated with Chenodeoxycholic Acid co-treated with Glycodeoxycholic Acid co-treated with Glycocholic Acid co-treated with Cyclosporine] results in decreased expression of PPARA mRNA (PMID 33819548)
- [Sirolimus co-treated with Cyclosporine] results in decreased expression of PPARG protein (PMID 17016853)
- [Glycochenodeoxycholic Acid co-treated with Deoxycholic Acid co-treated with Chenodeoxycholic Acid co-treated with Glycodeoxycholic Acid co-treated with Glycocholic Acid co-treated with Cyclosporine] results in decreased expression of PPP1R3C mRNA (PMID 33819548)
- Cyclosporine inhibits the reaction [bisphenol F results in increased expression of PPP3CB protein] (PMID 34023961)
- Cyclosporine inhibits the reaction [quinone results in increased expression of PRKN mRNA] (PMID 29567065)
- Cyclosporine inhibits the reaction [quinone results in increased expression of PRKN protein] (PMID 29567065)
- [Cyclosporine co-treated with Cholic Acids] affects the expression of PROS1 mRNA (PMID 27344345)
- Cyclosporine inhibits the reaction [Arsenic Trioxide results in decreased expression of PTGS2 mRNA] (PMID 27318970)
- Cyclosporine inhibits the reaction [Arsenic Trioxide results in decreased expression of PTGS2 protein] (PMID 27318970)
- Cyclosporine inhibits the reaction [bisperoxovanadium results in increased expression of PTGS2 mRNA] (PMID 12493747)
- Cyclosporine inhibits the reaction [Ethanol results in increased expression of PTGS2 protein] (PMID 26220687)
- Cyclosporine inhibits the reaction [sodium arsenite promotes the reaction [Ethanol results in increased expression of PTGS2 protein]] (PMID 26220687)
- [Cyclosporine co-treated with Glycochenodeoxycholic Acid co-treated with Deoxycholic Acid co-treated with Chenodeoxycholic Acid co-treated with Glycodeoxycholic Acid co-treated with Glycocholic Acid] results in increased expression of RALA mRNA (PMID 32152650)
- [Cyclosporine co-treated with Glycochenodeoxycholic Acid co-treated with Deoxycholic Acid co-treated with Chenodeoxycholic Acid co-treated with Glycodeoxycholic Acid co-treated with Glycocholic Acid] results in decreased expression of RAP1A mRNA (PMID 32152650)
- [Glycochenodeoxycholic Acid co-treated with Deoxycholic Acid co-treated with Chenodeoxycholic Acid co-treated with Glycodeoxycholic Acid co-treated with Glycocholic Acid co-treated with Cyclosporine] results in decreased expression of RDH16 mRNA (PMID 33819548)
- [Glycochenodeoxycholic Acid co-treated with Deoxycholic Acid co-treated with Chenodeoxycholic Acid co-treated with Glycodeoxycholic Acid co-treated with Glycocholic Acid co-treated with Cyclosporine] results in decreased expression of REEP5 mRNA (PMID 33819548)
- cobaltous chloride inhibits the reaction [Cyclosporine results in increased phosphorylation of RELA protein] (PMID 22343435)
- [Cyclosporine co-treated with Glycochenodeoxycholic Acid co-treated with Deoxycholic Acid co-treated with Chenodeoxycholic Acid co-treated with Glycodeoxycholic Acid co-treated with Glycocholic Acid] results in increased expression of RIPK1 mRNA (PMID 32152650)
- [Cyclosporine co-treated with Glycochenodeoxycholic Acid co-treated with Deoxycholic Acid co-treated with Chenodeoxycholic Acid co-treated with Glycodeoxycholic Acid co-treated with Glycocholic Acid] results in increased expression of RRAS2 mRNA (PMID 32152650)
- [Cyclosporine co-treated with Glycochenodeoxycholic Acid co-treated with Deoxycholic Acid co-treated with Chenodeoxycholic Acid co-treated with Glycodeoxycholic Acid co-treated with Glycocholic Acid] results in decreased expression of SCARB1 mRNA (PMID 32152650)
- [Glycochenodeoxycholic Acid co-treated with Deoxycholic Acid co-treated with Chenodeoxycholic Acid co-treated with Glycodeoxycholic Acid co-treated with Glycocholic Acid co-treated with Cyclosporine] results in decreased expression of SCD mRNA (PMID 33819548)
- [Glycochenodeoxycholic Acid co-treated with Deoxycholic Acid co-treated with Chenodeoxycholic Acid co-treated with Glycodeoxycholic Acid co-treated with Glycocholic Acid co-treated with Cyclosporine] results in decreased expression of SCP2 mRNA (PMID 33819548)
- [Cyclosporine co-treated with Cholic Acids] affects the expression of SDC mRNA (PMID 27344345)
- [Glycochenodeoxycholic Acid co-treated with Deoxycholic Acid co-treated with Chenodeoxycholic Acid co-treated with Glycodeoxycholic Acid co-treated with Glycocholic Acid co-treated with Cyclosporine] results in decreased expression of SDC2 mRNA (PMID 33819548)
- [Cyclosporine co-treated with Cholic Acids] affects the expression of SERPIND1 mRNA (PMID 27344345)
- [Cyclosporine co-treated with Glycochenodeoxycholic Acid co-treated with Deoxycholic Acid co-treated with Chenodeoxycholic Acid co-treated with Glycodeoxycholic Acid co-treated with Glycocholic Acid] results in increased expression of SERPINE1 mRNA (PMID 32152650)
- [Cyclosporine co-treated with Cholic Acids] affects the expression of SERPINF2 mRNA (PMID 27344345)
- [Cyclosporine co-treated with Glycochenodeoxycholic Acid co-treated with Deoxycholic Acid co-treated with Chenodeoxycholic Acid co-treated with Glycodeoxycholic Acid co-treated with Glycocholic Acid] results in increased expression of SH3GLB1 mRNA (PMID 32152650)
- [Cyclosporine co-treated with Glycochenodeoxycholic Acid co-treated with Deoxycholic Acid co-treated with Chenodeoxycholic Acid co-treated with Glycodeoxycholic Acid co-treated with Glycocholic Acid] results in decreased expression of SLC10A1 mRNA (PMID 32152650)
- Cyclosporine inhibits the reaction [SLC10A1 protein results in increased uptake of Dehydroepiandrosterone Sulfate] (PMID 34079822)
- Cyclosporine inhibits the reaction [SLC10A1 protein results in increased uptake of Taurocholic Acid] (PMID 34079822)
- Cyclosporine inhibits the reaction [SLC10A1 protein results in increased uptake of Taurolithocholic Acid] (PMID 34079822)
- [Cyclosporine results in decreased activity of SLC10A1 protein] which affects the abundance of Cholic Acids (PMID 26198044)
- Cyclosporine inhibits the reaction [SLC10A6 protein results in increased uptake of Dehydroepiandrosterone Sulfate] (PMID 34079822)
- Cyclosporine inhibits the reaction [SLC10A6 protein results in increased uptake of Taurolithocholic Acid] (PMID 34079822)
- [Glycochenodeoxycholic Acid co-treated with Deoxycholic Acid co-treated with Chenodeoxycholic Acid co-treated with Glycodeoxycholic Acid co-treated with Glycocholic Acid co-treated with Cyclosporine] results in increased expression of SLC10A7 mRNA (PMID 33819548)
- [Glycochenodeoxycholic Acid co-treated with Deoxycholic Acid co-treated with Chenodeoxycholic Acid co-treated with Glycodeoxycholic Acid co-treated with Glycocholic Acid co-treated with Cyclosporine] results in decreased expression of SLC12A2 mRNA (PMID 33819548)
- [Glycochenodeoxycholic Acid co-treated with Deoxycholic Acid co-treated with Chenodeoxycholic Acid co-treated with Glycodeoxycholic Acid co-treated with Glycocholic Acid co-treated with Cyclosporine] results in decreased expression of SLC17A1 mRNA (PMID 33819548)
- [Glycochenodeoxycholic Acid co-treated with Deoxycholic Acid co-treated with Chenodeoxycholic Acid co-treated with Glycodeoxycholic Acid co-treated with Glycocholic Acid co-treated with Cyclosporine] results in decreased expression of SLC22A1 mRNA (PMID 33819548)
- Cyclosporine inhibits the reaction [Palmitic Acid results in decreased expression of SLC2A4 protein] (PMID 40023272)
- [Glycochenodeoxycholic Acid co-treated with Deoxycholic Acid co-treated with Chenodeoxycholic Acid co-treated with Glycodeoxycholic Acid co-treated with Glycocholic Acid co-treated with Cyclosporine] results in increased expression of SLC35B1 mRNA (PMID 33819548)
- [Cyclosporine co-treated with Cholic Acids] affects the expression of SLC51B mRNA (PMID 27344345)
- [Cyclosporine co-treated with Glycochenodeoxycholic Acid co-treated with Deoxycholic Acid co-treated with Chenodeoxycholic Acid co-treated with Glycodeoxycholic Acid co-treated with Glycocholic Acid] results in increased expression of SLC51B mRNA (PMID 32152650)
- [Cyclosporine co-treated with Glycochenodeoxycholic Acid co-treated with Deoxycholic Acid co-treated with Chenodeoxycholic Acid co-treated with Glycodeoxycholic Acid co-treated with Glycocholic Acid] results in decreased expression of SLCO1B1 mRNA (PMID 32152650)
- Cyclosporine inhibits the reaction [SLCO1B1 protein results in increased uptake of fluorescein-methotrexate] (PMID 38280639)
- Cyclosporine inhibits the reaction [SLCO1B1 protein results in increased uptake of Mesalamine] (PMID 21430235)
- Cyclosporine inhibits the reaction [SLCO1B1 protein results in increased uptake of Sulfobromophthalein] (PMID 21430235)
- [Glycochenodeoxycholic Acid co-treated with Deoxycholic Acid co-treated with Chenodeoxycholic Acid co-treated with Glycodeoxycholic Acid co-treated with Glycocholic Acid co-treated with Cyclosporine] results in decreased expression of SLCO1B1 mRNA (PMID 33819548)
- Cyclosporine inhibits the reaction [SLCO1B3 protein results in increased import of cyanoginosin LR] (PMID 17369605)
- Cyclosporine inhibits the reaction [SLCO1B3 protein results in increased uptake of fexofenadine] (PMID 18180276)
